Curated chemical-gene interactions, Comparative Toxicogenomics Database
Organism: Rattus norvegicus

Interactions in context:
- [piperine co-treated with Cimetidine co-treated with the compound] inhibits the reaction [Puromycin Aminonucleoside results in increased expression of HMOX1 protein] (PMID 12806184)
- [piperine co-treated with Cimetidine co-treated with the compound] inhibits the reaction [Puromycin Aminonucleoside results in decreased expression of SLC9A3 protein] (PMID 12806184)

Compound: Pyruvates (MeSH D011773)
